Reaction: D-glucono-1,5-lactone + a reduced two electron carrier = hexopyranose + Acceptor
Not balanced or not checked.
Compounds:
- D-glucono-1,5-lactone (MNXM1369177; chebi:16217), C6H10O6, charge 0, SMILES O=C1O[C@H](CO)[C@@H](O)[C@H](O)[C@H]1O
- a reduced two electron carrier (MNXM36; metacycM:Donor-H2), H4*, charge 0, SMILES [H][*]([H])([H])[H]
- hexopyranose (MNXM727742; chebi:167473), C6H12O6, charge 0, SMILES OCC1OC(O)C(O)C(O)C1O
- Acceptor (MNXM8975; keggC:C00028)

The same reaction in each source database:
- ModelSEED: Acceptor + Pyranoses = 23-Didehydropyranoses + Donor-H2
- ModelSEED: D-Hexose + Acceptor = 23-Didehydropyranoses + Donor-H2

Names: pyranose dehydrogenase (acceptor); PDH; RXN-7963.c; pyranose dehydrogenase; pyranose-quinone oxidoreductase; pyranose:acceptor oxidoreductase; quinone-dependent pyranose dehydrogenase
EC numbers: 1.1.99.29 (pyranose dehydrogenase (acceptor))
Source identifiers: ModelSEED rxn24534, ModelSEED rxn47646
MetaNetX MNXR197664
